A compound

## Properties
Formula: C4H5O2SR

## Reactions
Acetyl-[acyl-carrier protein] + Malonyl-[acyl-carrier protein] <=> this compound + CO2 + Acyl-carrier protein (R04355, EC 2.3.1.179, 2.3.1.41)
(3R)-3-Hydroxybutanoyl-[acyl-carrier protein] + NADP+ <=> this compound + NADPH + H+ (R04533, EC 1.1.1.100, 2.3.1.85)
Acetyl-CoA + Malonyl-[acyl-carrier protein] <=> this compound + CoA + CO2 (R10707, EC 2.3.1.180)

## Pathways
Fatty acid biosynthesis (map00061)
Metabolic pathways (map01100)
Fatty acid metabolism (map01212)

## Modules
Fatty acid biosynthesis, initiation (M00082)
Fatty acid biosynthesis, elongation (M00083)

## Classification
Lipids > FA  Fatty acyls > FA07 Fatty esters > FA0706 Fatty acyl ACPs

This compound is Acetoacetyl-[acp].
KEGG compound C05744
Also called: Acetoacetyl-[acyl-carrier protein]

## Comment
Generic compound in reaction hierarchy

## Cross-references
PubChem: 8039
ChEBI: 2393
